TPR (translocated promoter region (to activated MET oncogene))
Signalling relations curated in SPIKE. Organism: Homo sapiens.

Member of: Nuclear Pore Complex (NPC) (complex)
Upstream: ATM regulates (effect not stated) TPR by phosphorylation. Shelly [Matsuoka 2007, PMID 17525332]
Upstream: ATR regulates (effect not stated) TPR by phosphorylation. QIN [Mu 2007, PMID 17478428]
Interacts with: TRAF6 (Y2H) [PMID 17145710]; APC (Y2H) [PMID 20936779]; MAPK1 (IP) [PMID 12594221]; MAP3K4 (Y2H) [PMID 20936779]; IFI16 (IP) [PMID 12513910]; NFKB1 (IP) [PMID 14743216]; HTT (IP) [PMID 15654337]